Beta-alanine biosynthesis: steps and enzymes across species

Class: Amino-acid biosynthesis. Curated in 12 organisms.

Members:
- Dihydropyrimidine dehydrogenase [NADP(+)] (EC 1.3.1.2), 10 proteins: 5,6-dihydrouracil + NADP(+) = uracil + NADPH + H(+); 5,6-dihydrothymine + NADP(+) = thymine + NADPH + H(+)
- Beta-ureidopropionase (EC 3.5.1.6), 6 proteins: 3-(carbamoylamino)propanoate + H2O + 2 H(+) = beta-alanine + NH4(+) + CO2; 3-(carbamoylamino)-2-methylpropanoate + H2O + 2 H(+) = (R)-3-amino-2-methylpropanoate + NH4(+) + CO2
- Dihydropyrimidine dehydrogenase (NADP(+)), chloroplastic (EC 1.3.1.2), 1 protein: 5,6-dihydrouracil + NADP(+) = uracil + NADPH + H(+); 5,6-dihydrothymine + NADP(+) = thymine + NADPH + H(+)
- Dihydropyrimidinase (EC 3.5.2.2), 1 protein: 5,6-dihydrouracil + H2O = 3-(carbamoylamino)propanoate + H(+); 5,6-dihydrothymine + H2O = 3-(carbamoylamino)-2-methylpropanoate + H(+)
- Dihydropyrimidinase CRMP (EC 3.5.2.2), 1 protein: 5,6-dihydrouracil + H2O = 3-(carbamoylamino)propanoate + H(+); 5,6-dihydrothymine + H2O = 3-(carbamoylamino)-2-methylpropanoate + H(+)
- Beta-ureidopropionase pyd3 (EC 3.5.1.6), 1 protein: 3-(carbamoylamino)-2-methylpropanoate + H2O + 2 H(+) = (R)-3-amino-2-methylpropanoate + NH4(+) + CO2; 3-(carbamoylamino)propanoate + H2O + 2 H(+) = beta-alanine + NH4(+) + CO2
- Dihydropyrimidine dehydrogenase [NADP(+)] su(r) (EC 1.3.1.2), 1 protein: 5,6-dihydrouracil + NADP(+) = uracil + NADPH + H(+); 5,6-dihydrothymine + NADP(+) = thymine + NADPH + H(+)
